One subsystem of iEcolC_1368, a genome-scale metabolic model of Escherichia coli ATCC 8739: 1 reaction and 1 gene.

reaction | equation | compartment | EC | gene rule | PMID
Tryptophan transaminase | 2-Oxoglutarate + L-Tryptophan ⇌ L-Glutamate + Indolepyruvate C11H8NO3 | cytosol | 2.6.1.27 | EcolC_3974 | -

Subsystem: Tryptophan metabolism